Canonical Wnt signalling pathway and pharmacological inhibitors under investigation in cancer
Targeting Notch, Hedgehog, and Wnt pathways in cancer stem cells: clinical update. Naoko Takebe, et al. Nat Rev Clin Oncol. ;12(8):445-464. PMC4520755, F3

The canonical Wnt signalling pathway and pharmacological inhibitors under investigation in cancer. Various proteins, including Porcupine and Wntless, regulate the secretion on Wnt proteins. LGK974 is an investigational agent that targets Porcupine to inhibit Wnt-ligand secretion from the endoplasmic reticulum. Once released, Wnt protein binding to Fz-family receptors on neighbouring cells results in intracellular signal transduction and gene expression with diverse consequences of relevance to cancer. Small molecules and mAbs targeting either the Wnt proteins or Fz receptor complexes have been developed to inhibit ligand–receptor interactions. The anti-Fz mAb vantictumab and the Wnt decoy receptor OMP-54F28 are currently being tested in clinical trials. Activation of the canonical Wnt signalling pathway leads to β-catenin accumulation as a result of disruption of a multiprotein destruction complex (dashed arrow), mediated by phospho-Dvl, which enables β-catenin to influence gene-expression patterns that determine cell differentiation. Small molecules that stabilize the multiprotein destruction complex and, thus, promote β-catenin degradation, such as tankyrase inhibitors, are in preclinical development. PRI-724 is an investigational agent to disrupt β-catenin–CBP complex, which might shift the balance from β-catenin-mediated gene-expression patterns that block differentiation (and thus promote cell ‘stemness’) to those that promote differentiation, is currently undergoing testing in clinical trials. Abbreviations: APC, adenomatous polyposis coli protein; BCL9, B-cell lymphoma 9; CBP, cyclic AMP response element-binding protein; CK1, casein kinase 1; DKKs, dickkopfs; Dvl, Dishevelled; Fz, Frizzled; GSK3β, glycogen synthase kinase 3β; LRP5/6, low-density lipoprotein receptor-related protein 5/6; mAbs, monoclonal antibodies; PPARG, peroxisome proliferator-activated receptor γ; Pygo, Pygopus; sFRP, secreted Frizzled-related protein; TCF/LEF, T-cell-specific transcription factor/lymphoid enhancer-binding factor; WIF-1, Wnt inhibitory factor 1.

Candidate Homo sapiens genes, from OCR of the figure and alias matching: LRP6, LRP5, MARK2, APC, CTNNB1, BCL9, MYCN, CCND1, HNF1A, PPARG, MMP7, CD44, MT-CO2
